Organism: Homo sapiens
Source: miRTarBase
Content: experimentally tested microRNA to target interactions; genes are those of the organism named

Weak evidence from HITS-CLIP, PMID 19536157 (5):
HLX, GDE1, ZNF281, RPTN, CACNB2

Weak evidence from HITS-CLIP, PMID 21572407 (1):
- UGT2B4 (UDP glucuronosyltransferase family 2 member B4)

Weak evidence from HITS-CLIP, PMID 23313552 (4):
MINK1, MEAF6, APOL6, HBS1L

Weak evidence from HITS-CLIP, PMID 23824327 (15):
ARPC1B, CBX8, CNBP, FAM151B, GK5, MSI1, MYO1H, NMNAT2, OSMR, P3H2, PER1, PHF7, POMGNT1, SAMD9L, TMED4

Weak evidence from HITS-CLIP, PMID 24906430 (2):
- GLI2 (GLI family zinc finger 2)
- MAPK10 (mitogen-activated protein kinase 10)

Weak evidence from PAR-CLIP, PMID 20371350 (6):
- CACNA1C (calcium voltage-gated channel subunit alpha1 C)
- CCDC137 (coiled-coil domain containing 137)
- IL21R (interleukin 21 receptor)
- RPL18A (ribosomal protein L18a)
- TMEM69 (transmembrane protein 69)
- ZNF215 (zinc finger protein 215)

Weak evidence from PAR-CLIP, PMID 21572407 (3):
HAND1, SRPRA, VAT1

Weak evidence from PAR-CLIP, PMID 22012620 (5):
BCL11A HNRNPD RPRD2 SCIN USP44

Weak evidence from PAR-CLIP, PMID 22100165 (4):
HOXD9 CNKSR3 GTPBP4 DRAXIN

Weak evidence from PAR-CLIP, PMID 23446348 (10):
H3-4, YIPF4, BAG5, FAM168A, DYNAP, MAPK1, H2AC21, H1-5, NAGK, PAQR3

Weak evidence from PAR-CLIP, PMID 23592263 (19):
- TPP1 (tripeptidyl peptidase 1)
- SERINC1 (serine incorporator 1)
- CIAPIN1 (cytokine induced apoptosis inhibitor 1)
- RAC1 (Rac family small GTPase 1)
- MARK2 (microtubule affinity regulating kinase 2)
- TNRC6A (trinucleotide repeat containing adaptor 6A)
- MDM4 (MDM4 regulator of p53)
- UNC5B (unc-5 netrin receptor B)
- ACTB (actin beta)
- ZNF740 (zinc finger protein 740)
- HLA-A (major histocompatibility complex, class I, A)
- LCOR (ligand dependent nuclear receptor corepressor)
- PTPN14 (protein tyrosine phosphatase non-receptor type 14)
- PGPEP1 (pyroglutamyl-peptidase I)
- MARCKSL1 (MARCKS like 1)
- CCDC6 (coiled-coil domain containing 6)
- PRRC2B (proline rich coiled-coil 2B)
- IGF1R (insulin like growth factor 1 receptor)
- STS (steroid sulfatase)

Weak evidence from PAR-CLIP, PMID 24398324 (1):
SRCAP

Weak evidence from PAR-CLIP, PMID 26701625 (18):
- ZBTB20 (zinc finger and BTB domain containing 20)
- HOXA7 (homeobox A7)
- RPS6KA4 (ribosomal protein S6 kinase A4)
- TEX261 (testis expressed 261)
- NFIC (nuclear factor I C)
- FKBP8 (FKBP prolyl isomerase 8)
- PYCR1 (pyrroline-5-carboxylate reductase 1)
- HOXB6 (homeobox B6)
- MLX (MAX dimerization protein MLX)
- RHOC (ras homolog family member C)
- CDKN1A (cyclin dependent kinase inhibitor 1A)
- NACC1 (nucleus accumbens associated 1)
- MICOS10-NBL1 (MICOS10-NBL1 readthrough)
- NBL1 (NBL1, DAN family BMP antagonist)
- CBX5 (chromobox 5)
- NPLOC4 (NPL4 homolog, ubiquitin recognition factor)
- RHBDD1 (rhomboid domain containing 1)
- COPZ1 (coat protein complex I subunit zeta 1)

Weak evidence from PAR-CLIP, PMID 27292025 (7):
- GSTO1 (glutathione S-transferase omega 1)
- CYRIA (CYFIP related Rac1 interactor A)
- SPON2 (spondin 2)
- PNPLA7 (patatin like domain 7, lysophospholipase)
- TRMT112 (tRNA methyltransferase activator subunit 11-2)
- ERCC1 (ERCC excision repair 1, endonuclease non-catalytic subunit)
- CRK (CRK proto-oncogene, adaptor protein)

microRNA: hsa-miR-450a-2-3p
